GSTT1 (Homo sapiens): relations recorded in PathBank
The pairs below are inferred automatically from reactions and complexes. Any citations are for those, not for the pair itself.

GSTT1 catalyses a step that follows the step catalysed by GLO1; GSS [PMID 3395122, 7646467, 8182750, 8203914, 8331657, 8431482 and 18 more]; HAGH.